protein N-glycosylation (bacterial)

Source: MetaCyc pathway diagram

Processes:
1. tri-trans,hepta-cis-undecaprenyl phosphate + UDP-N,N'-diacetylbacillosamine => UMP + N,N'-diacetyl-α-D-bacillosaminyl-diphospho-tri-trans,hepta-cis-undecaprenol
   catalysed by: PglC [plasma membrane]; PglB
2. UDP-N-acetyl-α-D-galactosamine + N,N'-diacetyl-α-D-bacillosaminyl-diphospho-tri-trans,hepta-cis-undecaprenol => N-acetyl-D-galactosaminyl-α-(1→3)-N,N'-diacetyl-α-D-bacillosaminyl-diphospho-tri-trans,hepta-cis-undecaprenol + H+ + UDP
   catalysed by: PglA
3. N-acetyl-D-galactosaminyl-α-(1→3)-N,N'-diacetyl-α-D-bacillosaminyl-diphospho-tri-trans,hepta-cis-undecaprenol + UDP-N-acetyl-α-D-galactosamine => H+ + UDP + N-acetyl-D-galactosaminyl-α-(1→4)-N-acetyl-D-galactosaminyl-α-(1→3)-N,N'-diacetyl-α-D-bacillosaminyl-diphospho-tritrans,heptacis-undecaprenol
   catalysed by: PglJ
4. 3 UDP-N-acetyl-α-D-galactosamine + N-acetyl-D-galactosaminyl-α-(1→4)-N-acetyl-D-galactosaminyl-α-(1→3)-N,N'-diacetyl-α-D-bacillosaminyl-diphospho-tritrans,heptacis-undecaprenol => 3 H+ + (N-acetylgalactosaminyl)5-N,N'-diacetylbacillosaminyl-diphospho-tri-trans,hepta-cis-undecaprenol + 3 UDP
   catalysed by: PglH
5. UDP-α-D-glucose + (N-acetylgalactosaminyl)5-N,N'-diacetylbacillosaminyl-diphospho-tri-trans,hepta-cis-undecaprenol => H+ + (N-acetylgalactosaminyl)2-(glucosyl)-(N-acetylgalactosaminyl)3- N,N'-diacetylbacillosaminyl-diphospho-tri-trans,hepta-cis-undecaprenol + UDP
   catalysed by: PglI
6. a [protein]-L-asparagine + (N-acetylgalactosaminyl)2-(glucosyl)-(N-acetylgalactosaminyl)3- N,N'-diacetylbacillosaminyl-diphospho-tri-trans,hepta-cis-undecaprenol => H+ + a [protein]-N4-heptasaccharide-L-asparagine + tri-trans,hepta-cis-undecaprenyl diphosphate
   catalysed by: PglB

Identifier: PWY-7031
